One subsystem of Recon3D, a genome-scale metabolic model of Homo sapiens: 952 reactions and 90 genes (part 4 of 5).

- O2 + Palmitoyl-CoA (n-C16:0CoA) → Hydrogen peroxide + Trans-Hexadec-2-enoyl-CoA in the peroxisome/glyoxysome. Acyl CoA oxidase  hexadecanoyl CoA   peroxisomal, encoded by ACOX1 or ACOX1.
- H2O + Trans-Hexadec-2-enoyl-CoA → 3S-Hydroxyhexadecanoyl Coenzyme A in the peroxisome/glyoxysome. (S)-3-Hydroxyhexadecanoyl Coenzyme A Hydro-Lyase, encoded by HADHA and EHHADH and ECHS1.
- 3S-Hydroxyhexadecanoyl Coenzyme A + NAD+ → 3-Oxohexadecanoyl-CoA + H+ + NADH in the peroxisome/glyoxysome. (S)-3-Hydroxyhexadecanoyl Coenzyme A:NAD+ Oxidoreductase, encoded by HADHA and EHHADH and HADH.
- 3-Oxohexadecanoyl-CoA + CoA → Acetyl-CoA + Tetradecanoyl-CoA (n-C14:0CoA) in the peroxisome/glyoxysome. Acetyl CoA acyltransferase  tetradecanoyl CoA   peroxisomal (EC 2.3.1.9, 2.3.1.16, 2.3.1.155), encoded by ACAA1.
- O2 + Tetradecanoyl-CoA (n-C14:0CoA) → (2E)-Tetradecenoyl Coenzyme A + Hydrogen peroxide in the peroxisome/glyoxysome. Acyl-CoA Oxidase, encoded by ACOX3 or ACOX1.
- (2E)-Tetradecenoyl Coenzyme A + H2O → (S)-3-Hydroxytetradecanoyl-CoA in the peroxisome/glyoxysome. (S)-3-Hydroxytetradecanoyl Coenzyme A Hydro-Lyase, encoded by HADHA and EHHADH and ECHS1.
- (S)-3-Hydroxytetradecanoyl-CoA + NAD+ → 3-Oxotetradecanoyl-CoA + H+ + NADH in the peroxisome/glyoxysome. 3 Hydroxyacyl CoA dehydrogenase  3 oxotetradecanoyl CoA   peroxisomal (EC 1.1.1.35, 1.1.1.211), encoded by HADHA and EHHADH and HADH.
- 3-Oxotetradecanoyl-CoA + CoA → Acetyl-CoA + Dodecanoyl-CoA (n-C12:0CoA) in the peroxisome/glyoxysome. Acetyl CoA C acetyltransferase  dodecanoyl   peroxisomal (EC 2.3.1.9, 2.3.1.16), encoded by ACAA1.
- Dodecanoyl-CoA (n-C12:0CoA) + O2 → Trans-Dodec-2-enoyl-CoA + Hydrogen peroxide in the peroxisome/glyoxysome. Acyl CoA oxidase  dodecanoyl CoA   peroxisomal, encoded by ACOX3 or ACOX1.
- Trans-Dodec-2-enoyl-CoA + H2O → (S)-3-Hydroxydodecanoyl-CoA in the peroxisome/glyoxysome. 3 hydroxyacyl CoA dehydratase  3 hydroxydodecanoyl CoA   peroxisomal (EC 4.2.1.17, 4.2.1.74), encoded by HADHA and EHHADH and ECHS1.
- (S)-3-Hydroxydodecanoyl-CoA + NAD+ → 3-Oxododecanoyl-CoA + H+ + NADH in the peroxisome/glyoxysome. 3 hydroxyacyl CoA dehydrogenase  3 oxodecanoyl CoA   peroxisomal (EC 1.1.1.35, 1.1.1.211), encoded by HADHA and EHHADH and HADH.
- 3-Oxododecanoyl-CoA + CoA → Acetyl-CoA + Decanoyl-CoA (n-C10:0CoA) in the peroxisome/glyoxysome. Acetyl CoA C acyltransferase  decanoyl CoA   peroxisomal (EC 2.3.1.9), encoded by ACAA1.
- Decanoyl-CoA (n-C10:0CoA) + O2 → Trans-Dec-2-enoyl-CoA + Hydrogen peroxide in the peroxisome/glyoxysome. Acyl CoA oxidase  decanoyl CoA   peroxisomal, encoded by ACOX3 or ACOX1.
- CoA + Decanoyl-CoA (n-C10:0CoA) + H2O + NAD+ + O2 → Acetyl-CoA + Hydrogen peroxide + H+ + NADH + Octanoyl-CoA (n-C8:0CoA) in the peroxisome/glyoxysome. Beta oxidation of long chain fatty acid, encoded by ACOX1 and EHHADH and HSD17B4 and ACAA1.
- CoA + Trans-Dodec-2-enoyl-CoA + H2O + NAD+ → Acetyl-CoA + Decanoyl-CoA (n-C10:0CoA) + H+ + NADH in the peroxisome/glyoxysome. Fatty Acid Beta Xoidation (C12:1->C10), Peroxisomal, encoded by EHHADH and HSD17B4 and ACAA1.
- CoA + Dodecanoyl-CoA (n-C12:0CoA) + H2O + NAD+ + O2 → Acetyl-CoA + Decanoyl-CoA (n-C10:0CoA) + Hydrogen peroxide + H+ + NADH in the peroxisome/glyoxysome. Beta oxidation of long chain fatty acid, encoded by ACOX1 and EHHADH and HSD17B4 and ACAA1.
- CoA + H2O + NAD+ + O2 + Tetradecanoyl-CoA (n-C14:0CoA) → Acetyl-CoA + Dodecanoyl-CoA (n-C12:0CoA) + Hydrogen peroxide + H+ + NADH in the peroxisome/glyoxysome. Beta oxidation of long chain fatty acid, encoded by ACOX1 and EHHADH and HSD17B4 and ACAA1.
- 4 CoA + 4 H2O + 4 NAD+ + 4 O2 + Palmitoyl-CoA (n-C16:0CoA) → 4 Acetyl-CoA + 4 Hydrogen peroxide + 4 H+ + 4 NADH + Octanoyl-CoA (n-C8:0CoA) in the peroxisome/glyoxysome. Beta oxidation of long chain fatty acid, encoded by (ACOX1 and HSD17B4 and ACAA1) or (ACOX1 and ACAA1 and EHHADH) or (ACAA1 and ACOX1 and EHHADH) or (HSD17B4 and ACAA1 and ACOX1).
- L-Carnitine + Palmitoyl-CoA (n-C16:0CoA) ⇌ CoA + L-Palmitoylcarnitine in the peroxisome/glyoxysome. Palmitoyl-CoA:L-carnitine O-palmitoyltransferase Fatty acid metabolism EC:2.3.1.21, encoded by CPT1A and CPT2.
- CoA + H2O + NAD+ + O2 + Palmitoyl-CoA (n-C16:0CoA) → Acetyl-CoA + Hydrogen peroxide + H+ + NADH + Tetradecanoyl-CoA (n-C14:0CoA) in the peroxisome/glyoxysome. Beta oxidation of long chain fatty acid, encoded by ACOX1 and EHHADH and HSD17B4 and ACAA1.
- H2O + Palmitoyl-CoA (n-C16:0CoA) → CoA + H+ + Hexadecanoate (n-C16:0) in the peroxisome/glyoxysome. Peroxisomal acyl CoA thioesterase (EC 3.1.2.22, 3.1.2.2), encoded by ACOT2 or ACOT8 or ACOT8 or ACOT8 or ACOT4.
- O2 + Stearoyl-CoA (n-C18:0CoA) → Hydrogen peroxide + Trans-Octadec-2-enoyl-CoA in the peroxisome/glyoxysome. Acyl CoA oxidase  octadecanoyl CoA   peroxisomal, encoded by ACOX3 or ACOX1.
- H2O + Trans-Octadec-2-enoyl-CoA → 3-hydroxyoctadecanoyl-CoA(4-) in the peroxisome/glyoxysome. Enoyl Coenzyme A Hydratase, encoded by EHHADH.
- 3-hydroxyoctadecanoyl-CoA(4-) + NAD+ → 3-Oxooctadecanoyl-CoA + H+ + NADH in the peroxisome/glyoxysome. 3-Hydroxyacyl Coenzyme A Dehydrogenase, encoded by EHHADH or HSD17B4.
- 3-Oxooctadecanoyl-CoA + CoA → Acetyl-CoA + Palmitoyl-CoA (n-C16:0CoA) in the peroxisome/glyoxysome. Acetyl CoA acyltransferase  hexadecanoyl CoA   peroxisomal, encoded by ACAA1.
- Arachidyl coenzyme A + O2 → Trans-eicos-2-enoyl-CoA + Hydrogen peroxide in the peroxisome/glyoxysome. Acyl Coenzyme A Oxidase, encoded by ACOX3 or ACOX1.
- Trans-eicos-2-enoyl-CoA + H2O → 3-hydroxyeicosanoyl-CoA (4-) in the peroxisome/glyoxysome. Enoyl Coenzyme A Hydratase, encoded by EHHADH.
- 3-hydroxyeicosanoyl-CoA (4-) + NAD+ → 3-oxoicosanoyl-CoA(4-) + H+ + NADH in the peroxisome/glyoxysome. 3-Hydroxyacyl Coenzyme A Dehydrogenase, encoded by EHHADH or HSD17B4.
- 3-oxoicosanoyl-CoA(4-) + CoA → Acetyl-CoA + Stearoyl-CoA (n-C18:0CoA) in the peroxisome/glyoxysome. Acetyl Coenzyme A C-Acyltransferase, encoded by ACAA1 or MYO5B.
- Docosanoyl Coenzyme A + O2 → Trans-docos-2-enoyl-CoA + Hydrogen peroxide in the peroxisome/glyoxysome. Acyl Coenzyme A Oxidase, encoded by ACOX3 or ACOX1.
- Trans-docos-2-enoyl-CoA + H2O → 3-hydroxydocosanoyl-CoA (4-) in the peroxisome/glyoxysome. Enoyl Coenzyme A Hydratase, encoded by EHHADH.
- 3-hydroxydocosanoyl-CoA (4-) + NAD+ → 3-oxodocosanoyl-CoA(4-) + H+ + NADH in the peroxisome/glyoxysome. 3-Hydroxyacyl Coenzyme A Dehydrogenase, encoded by EHHADH or HSD17B4.
- 3-oxodocosanoyl-CoA(4-) + CoA → Acetyl-CoA + Arachidyl coenzyme A in the peroxisome/glyoxysome. Acetyl Coenzyme A C-Acyltransferase, encoded by ACAA1 or MYO5B.
- 2 CoA + 2 H2O + 2 NAD+ + 2 O2 + Tetracosanoyl CoA n C240CoA → 2 Acetyl-CoA + Arachidyl coenzyme A + 2 Hydrogen peroxide + 2 H+ + 2 NADH in the peroxisome/glyoxysome. Beta Oxidation of Long Chain Fatty Acid, encoded by (ACOX1 and HSD17B4 and ACAA1) or (ACAA1 and ACOX1 and EHHADH) or (ACOX1 and ACAA1 and EHHADH) or (HSD17B4 and ACAA1 and ACOX1).
- CoA + H2O + NAD+ + O2 + Tetracosanoyl CoA n C240CoA → Acetyl-CoA + Docosanoyl Coenzyme A + Hydrogen peroxide + H+ + NADH in the peroxisome/glyoxysome. Fatty Acid Beta Oxidation (C24->C22), Peroxisomal, encoded by ACOX1 and EHHADH and HSD17B4 and ACAA1.
- ATP + CoA + Hexadecanoate (n-C16:0) → AMP + Palmitoyl-CoA (n-C16:0CoA) + Diphosphate in the endoplasmic reticulum. Palmitate:CoA ligase (AMP-forming) Fatty acid metabolism EC:6.2.1.3, encoded by ACSL4 or ACSL3 or ACSBG2 or SLC27A2 or ACSL1 or ACSL6 or ACSL5.
- L-Carnitine + Palmitoyl-CoA (n-C16:0CoA) ⇌ CoA + L-Palmitoylcarnitine in the endoplasmic reticulum. Palmitoyl-CoA:L-carnitine O-palmitoyltransferase Fatty acid metabolism EC:2.3.1.21, encoded by CPT1A and CPT2.
- Malonyl-Carnitin + CoA → L-Carnitine + H+ + Malonyl CoA in the peroxisome/glyoxysome. Palmitoyl Coenzyme A:L-Carnitine O-Palmitoyltransferase, encoded by CPT1A and CPT2.
- L-Carnitine + 4,8 dimethylnonanoyl-CoA ⇌ CoA + 4,8 dimethylnonanoyl carnitine in the peroxisome/glyoxysome. Carnitine dimethyl nonanoyl transferase, revsible, peroxisomal, encoded by CROT or CRAT.
- L-Carnitine + Propanoyl-CoA ⇌ CoA + Propionyl-carnitine in the peroxisome/glyoxysome. Carnitine O-aceyltransferase, peroxisomal, encoded by CRAT.
- Propionyl-carnitine [peroxisome/glyoxysome] → Propionyl-carnitine [cytosol]. Transport into the cytosol from peroxisome (carnitine), no gene assigned.
- Adipoyl-CoA; 5-Carboxypentanoyl-CoA + L-Carnitine ⇌ Adipoyl carnitine; 5-Carboxypentanoyl carnitine + CoA in the peroxisome/glyoxysome. Production of adipoyl carnitine, encoded by CROT.
- Dodecanedioyl Coenzyme A + L-Carnitine ⇌ Dodecanedioyl Carnitine + CoA in the peroxisome/glyoxysome. Production of Dodecanedioyl Carnitine, encoded by CROT.
- L-Carnitine + Suberyl-CoA; octadioyl-CoA ⇌ Suberyl carnitine; octanedioyl carnitine + CoA in the peroxisome/glyoxysome. Production of suberyl carnitine, encoded by CROT.
- L-Carnitine + Succinyl-CoA ⇌ Succinyl carnitine + CoA in the peroxisome/glyoxysome. Production of succinyl carnitine, encoded by CROT.
- L-Carnitine + Sebacoyl Coenzyme A ⇌ Sebacoyl carnitine; decanedioyl carnitin + CoA in the peroxisome/glyoxysome. Production of sebacoyl carnitine, encoded by CROT.
- L-Carnitine + Linoleic coenzyme A → CoA + Linoleyl carnitine in the peroxisome/glyoxysome. Palmitoyl-CoA:L-carnitine O-palmitoyltransferase Fatty acid metabolism EC:2.3.1.21, encoded by CPT1A and CPT2.
- H+ + Malonyl CoA → Acetyl-CoA + CO2 in the peroxisome/glyoxysome. Malonyl-CoA Decarboxylase peroxisomal (EC 4.1.1.9), encoded by MLYCD.
- ATP + CoA + Hexadecenoate (n-C16:1) → AMP + Trans-Hexadec-2-enoyl-CoA + Diphosphate in the endoplasmic reticulum. EC:6.2.1.3, encoded by ACSL4 or ACSL3 or ACSBG2 or SLC27A2 or ACSL1 or ACSL6 or ACSL5.
- ATP + CoA + 8 H+ + Stearidonic acid C18:4, n-3 → AMP + Diphosphate + Stearoyl-CoA (n-C18:0CoA) in the endoplasmic reticulum. Long-Chain-Fatty-Acid---Coa Ligase, encoded by ACSL4 or ACSL3 or ACSBG2 or SLC27A2 or ACSL1 or ACSL6 or ACSL5.
- ATP + CoA + Gamma-linolenic acid → AMP + Gamma-linolenoyl-CoA + Diphosphate in the endoplasmic reticulum. EC:6.2.1.3, encoded by ACSL4 or ACSL3 or ACSBG2 or SLC27A2 or ACSL1 or ACSL6 or ACSL5.
- Arachidonic acid + ATP + CoA → AMP + C20:4-CoA + Diphosphate in the endoplasmic reticulum. EC:6.2.1.3 (EC 6.2.1.15), encoded by ACSL4 or ACSL3 or ACSBG2 or SLC27A2 or ACSL1 or ACSL6 or ACSL5.
- C20:4-CoA + L-Carnitine ⇌ C20:4 carnitine + CoA in the endoplasmic reticulum. Palmitoyl-CoA:L-carnitine O-palmitoyltransferase Fatty acid metabolism EC:2.3.1.21, encoded by CPT1A and CPT2.
- ATP + CoA + Hexadecenoate (n-C16:1) → AMP + Hexadecenoyl-CoA (n-C16:1CoA) + Diphosphate in the endoplasmic reticulum. EC:6.2.1.3, encoded by ACSL4 or ACSL3 or ACSBG2 or SLC27A2 or ACSL1 or ACSL6 or ACSL5.
- L-Carnitine + Hexadecenoyl-CoA (n-C16:1CoA) → CoA + Hexadecenoyl carnitine in the endoplasmic reticulum. Palmitoyl-CoA:L-carnitine O-palmitoyltransferase Fatty acid metabolism EC:2.3.1.21, encoded by CPT1A and CPT2.
- FAD + Linoleic coenzyme A ⇌ Trans,Cis,Cis-2,9,12-Octadecatrienoyl Coenzyme A + FADH2 in the peroxisome/glyoxysome. RE1516X, encoded by ACOX1 or ACOX3.
- Trans,Cis,Cis-2,9,12-Octadecatrienoyl Coenzyme A + H2O ⇌ (3S)-3-hydroxylinoleoyl-CoA in the peroxisome/glyoxysome. Enoyl Coenzyme A Hydratase, encoded by EHHADH.
- (3S)-3-hydroxylinoleoyl-CoA + NAD+ ⇌ 3-oxolinoleoyl-CoA; 3-oxo-(9Z,12Z)-9,12-Octadecadienoyl CoA + H+ + NADH in the peroxisome/glyoxysome. 3-Hydroxyacyl Coenzyme A Dehydrogenase, encoded by HSD17B4 or EHHADH.
- Trans-2-cis,cis,cis-8,11,14-eicosatetraenoyl-CoA + H2O ⇌ 3(S)-Hydroxy-Dihomo-Gama-Linolenoyl Coenzyme A in the peroxisome/glyoxysome. Enoyl Coenzyme A Hydratase, encoded by EHHADH.
- 3(S)-Hydroxy-Dihomo-Gama-Linolenoyl Coenzyme A + NAD+ ⇌ 3-oxo-dihomo-gama-linolenoyl-CoA + H+ + NADH in the peroxisome/glyoxysome. 3-Hydroxyacyl Coenzyme A Dehydrogenase, encoded by HSD17B4 or EHHADH.
- Trans-2-cis,cis,cis-8,11,14-eicosatetraenoyl-CoA + H+ + NADPH ⇌ Dihomo-gamma-linolenyl coenzyme A + NADP+ in the cytosol. RE3104, no gene assigned.
- Dihomo-gamma-linolenyl coenzyme A + H+ + Malonyl CoA → 3-oxo-docosa-cis,cis,cis-10,13,16-trienoyl-CoA + CO2 + CoA in the cytosol. RE3165, encoded by ELOVL4 or ELOVL6 or ELOVL5 or ELOVL2.
- 3-oxo-docosa-cis,cis,cis-10,13,16-trienoyl-CoA + H+ + NADPH ⇌ 3(S)-hydroxy-10,13,16-all-cis-docosatrienoyl-CoA + NADP+ in the cytosol. RE3166, no gene assigned.
- 3(S)-hydroxy-10,13,16-all-cis-docosatrienoyl-CoA ⇌ Trans,cis,cis,cis-2,10,13,16-docosatetraenoyl-CoA + H2O in the cytosol. RE3167, no gene assigned.
- Trans,cis,cis,cis-2,10,13,16-docosatetraenoyl-CoA + H+ + NADPH ⇌ Cis,cis,cis-10,13,16-docosatrienoyl-CoA + NADP+ in the cytosol. RE3168, no gene assigned.
- Cis,cis,cis-10,13,16-docosatrienoyl-CoA + H2O → 10Z,13Z,16Z-Docosatriynoic Acid + CoA + H+ in the cytosol. Palmitoyl Coenzyme A Hydrolase, encoded by ACOT7 or ACOT2 or BAAT or ACOT4 or ACOT1 or ACOT6 or LOC344967.
- Dihomo-gamma-linolenyl coenzyme A + H2O → CoA + Dihomo-gamma-linolenic acid (n-6) + H+ in the cytosol. Palmitoyl Coenzyme A Hydrolase, encoded by ACOT7 or ACOT2 or BAAT or ACOT4 or ACOT1 or ACOT6 or LOC344967.
- ATP + CoA + Dihomo-gamma-linolenic acid (n-6) → AMP + Dihomo-gamma-linolenyl coenzyme A + Diphosphate in the cytosol. Fatty-acid--CoA ligase, encoded by ACSL1.
- 25(S)-Trihydroxycoprostanoyl Coenzyme A + O2 → 3alpha,7alpha,12alpha-Trihydroxy-5beta-cholest-24-enoyl-CoA + Hydrogen peroxide in the mitochondria. Acyl Coenzyme A Oxidase, encoded by ACOX1.
- 25(S)-Trihydroxycoprostanoyl Coenzyme A + O2 → 3alpha,7alpha,12alpha-Trihydroxy-5beta-cholest-24-enoyl-CoA + Hydrogen peroxide in the peroxisome/glyoxysome. Acyl Coenzyme A Oxidase, encoded by ACOX3 or ACOX2 or ACOX1.
- ATP + CoA + Alpha-Linolenic acid, C18:3, n-3 → AMP + Alpha-Linolenoyl-CoA + Diphosphate in the endoplasmic reticulum. Long-Chain-Fatty-Acid- Coenzyme A Ligase, encoded by SLC27A2 or ACSL4 or ACSL3 or ACSL1 or ACSL5 or ACSL6.
- ATP + CoA + Tetracosahexaenoic acid, n-3 → AMP + Diphosphate + Tetracosahexaenoyl coenzyme A in the endoplasmic reticulum. Long-Chain-Fatty-Acid- Coenzyme A Ligase, encoded by SLC27A2 or ACSL4 or ACSL3 or ACSL1 or ACSL5 or ACSL6.
- (R)-3-Hydroxybutyryl-CoA [mitochondria] ⇌ (R)-3-Hydroxybutyryl-CoA [cytosol]. Transport of (R)-3-hydroxybutanoyl-CoA into cytosol, encoded by DBI.
- Behenate, Docosanoate [extracellular space] ⇌ Behenate, Docosanoate [cytosol]. Uptake of docosanoic acid by cells by diffusion, no gene assigned.
- ATP + CoA + Behenate, Docosanoate → AMP + Docosanoyl Coenzyme A + Diphosphate in the cytosol. Activation of docosanoic acid for transport, encoded by ACSBG1 or ACSBG2.
- Behenate, Docosanoate [cytosol] ⇌ Behenate, Docosanoate [endoplasmic reticulum]. Transport of Docosanoic Acid by Diffusion, no gene assigned.
- Behenate, Docosanoate + 2 H+ + 3 NADPH + 3 O2 → Docosanedioicacid + 4 H2O + 3 NADP+ in the endoplasmic reticulum. Fatty Acid Omega Oxidation by Hydroxylases (C22->C22Dc), Endoplasmatic Reticulum, encoded by CYP4F2 and CYP4F3.
- Docosanedioicacid [endoplasmic reticulum] ⇌ Docosanedioicacid [cytosol]. Transport of Docosanedioic Acid by Diffusion, no gene assigned.
- Docosanedioicacid [cytosol] ⇌ Docosanedioicacid [extracellular space]. Excretion of Docosanedioic Acid, no gene assigned.
- Behenate, Docosanoate + NADPH + O2 → H2O + NADP+ + W-Hydroxydocosanoicacid in the endoplasmic reticulum. Fatty Acid Omega Oxidation (C22->W-Ohc22), Endoplasmatic Reticulum, encoded by CYP4F2 and CYP4F3.
- W-Hydroxydocosanoicacid [endoplasmic reticulum] ⇌ W-Hydroxydocosanoicacid [cytosol]. Transport of W-Hydroxydocosanoic Acid by Diffusion, no gene assigned.
- H2O + 2 NAD+ + W-Hydroxydocosanoicacid → Docosanedioicacid + 2 H+ + 2 NADH in the cytosol. Fatty Acid Omega Oxidation (W-Ohc22->C22Dc), encoded by ADH5 and ALDH3A2.
- ATP [cytosol] + CoA [cytosol] + 13Z)-13-docosenoic acid [extracellular space] → AMP [cytosol] + 13-Docosenoyl Coenzyme A [cytosol] + Diphosphate [cytosol]. Absorption Or Uptake of 13-Docosenoic Acid into Cells, encoded by SLC27A1 or SLC27A2 or SLC27A3 or SLC27A4 or SLC27A5 or SLC27A6.
- Hexadecanoate (n-C16:0) + NADPH + O2 → H2O + NADP+ + Omega hydroxy hexadecanoate (n-C16:0) in the endoplasmic reticulum. Fatty Acid Omega Oxidation (C16->W-Ohc16), Endoplasmatic Reticulum, encoded by CYP4F2 and CYP4F3.
- Omega hydroxy hexadecanoate (n-C16:0) [endoplasmic reticulum] ⇌ Omega hydroxy hexadecanoate (n-C16:0) [cytosol]. Transport of W-Hydroxypalmitic Acid by Diffusion, no gene assigned.
- H2O + 2 NAD+ + Omega hydroxy hexadecanoate (n-C16:0) → 2 H+ + Hexadecanediocacid + 2 NADH in the cytosol. Fatty Acid Omega Oxidation (W-Ohc16->C16Dc), encoded by ADH5 and ALDH3A2.
- Hexadecanediocacid [cytosol] ⇌ Hexadecanediocacid [endoplasmic reticulum]. Transport of Hexadecanedioc Acid by Diffusion, no gene assigned.
- ATP + CoA + Hexadecanediocacid → AMP + Hexadecanedioyl Coenzyme A + Diphosphate in the endoplasmic reticulum. Fatty Acid Activation (C16Dc), Endoplasmatic Reticulum, encoded by ACSL5.
- Hexadecanedioyl Coenzyme A [endoplasmic reticulum] → Hexadecanedioyl Coenzyme A [peroxisome/glyoxysome]. Transport of Hexadecanedioyl Coa, encoded by DBI.
- CoA + H2O + Hexadecanedioyl Coenzyme A + NAD+ + O2 → Acetyl-CoA + Tetradecanedioyl Coenzyme A + Hydrogen peroxide + H+ + NADH in the peroxisome/glyoxysome. Fatty Acid Beta Oxidation (C16Dc->C14Dc), Peroxisomal, encoded by ACOX1 and EHHADH and HSD17B4 and ACAA1.
- Tetradecanedioyl Coenzyme A + CoA + H2O + NAD+ + O2 → Acetyl-CoA + Dodecanedioyl Coenzyme A + Hydrogen peroxide + H+ + NADH in the peroxisome/glyoxysome. Fatty Acid Beta Oxidation (C14Dc->C12Dc), Peroxisomal, encoded by ACOX1 and EHHADH and HSD17B4 and ACAA1.
- Dodecanedioyl Coenzyme A + CoA + H2O + NAD+ + O2 → Acetyl-CoA + Hydrogen peroxide + H+ + NADH + Sebacoyl Coenzyme A in the peroxisome/glyoxysome. Fatty Acid Beta Oxidation (C12Dc->C10Dc), Peroxisomal, encoded by ACOX1 and EHHADH and HSD17B4 and ACAA1.
- H2O + O2 + Sebacoyl Coenzyme A → 3-Hydroxy-Sebacoyl Coenzyme A + Hydrogen peroxide in the peroxisome/glyoxysome. Formation of 3-Hydroxy-Sebacoyl Coa, encoded by (ACOX1 and ECH1) or (ACOX1 and EHHADH) or (ACOX1 and ECH1) or (ACOX1 and EHHADH).
- 3-Hydroxy-Sebacoyl Coenzyme A + H2O → 3-Hydroxy-Sebacic Acid + CoA + H+ in the peroxisome/glyoxysome. Formation of 3-Hydroxy-Sebacic Acid, no gene assigned.
- CoA + H2O + NAD+ + O2 + Sebacoyl Coenzyme A → Acetyl-CoA + Hydrogen peroxide + H+ + NADH + Suberyl-CoA; octadioyl-CoA in the peroxisome/glyoxysome. Fatty Acid Beta Oxidation (C10Dc->C8Dc), encoded by ACOX1 and EHHADH and HSD17B4 and ACAA1.
- CoA + H2O + NAD+ + O2 + Suberyl-CoA; octadioyl-CoA → Acetyl-CoA + Adipoyl-CoA; 5-Carboxypentanoyl-CoA + Hydrogen peroxide + H+ + NADH in the peroxisome/glyoxysome. Fatty Acid Beta Oxidation (C8Dc->C6Dc), Peroxisomal, encoded by ACOX1 and EHHADH and HSD17B4 and ACAA1.
- Adipoyl-CoA; 5-Carboxypentanoyl-CoA + H2O → Adipic acid; hexane-1,6-dioic acid + CoA + H+ in the peroxisome/glyoxysome. Thioesterification of adipoyl coA for release into cytosol, encoded by ACOT8.
- Adipic acid; hexane-1,6-dioic acid [peroxisome/glyoxysome] ⇌ Adipic acid; hexane-1,6-dioic acid [cytosol]. Transport into cytosol (diffusion), no gene assigned.
- Adipic acid; hexane-1,6-dioic acid + ATP + CoA → Adipoyl-CoA; 5-Carboxypentanoyl-CoA + AMP + Diphosphate in the cytosol. Activation of adipic acid for formation of adipoyl carnitine, no gene assigned.
- Adipoyl-CoA; 5-Carboxypentanoyl-CoA + CoA + H2O + NAD+ + O2 → Acetyl-CoA + Hydrogen peroxide + H+ + NADH + Succinyl-CoA in the peroxisome/glyoxysome. Fatty Acid Beta Oxidation (C6Dc->C4Dc), Peroxisomal, encoded by ACOX1 and EHHADH and HSD17B4 and ACAA1.
- H2O + Succinyl-CoA → CoA + H+ + Succinate in the peroxisome/glyoxysome. Thioesterification of succinyl coa for release into cytosol (EC 3.1.2.3), encoded by ACOT4 or ACOT8.
- Adipoyl-CoA; 5-Carboxypentanoyl-CoA + H2O + O2 → 3-Hydroxy-Adipoyl Coenzyme A + Hydrogen peroxide in the peroxisome/glyoxysome. Formation of 3-Hydroxy-Adipoyl Coa, encoded by (ACOX1 and ECH1) or (ACOX1 and EHHADH) or (ACOX1 and ECH1) or (ACOX1 and EHHADH).
- 3-Hydroxy-Adipoyl Coenzyme A + H2O → 3-Hydroxy-Adipate + CoA + H+ in the peroxisome/glyoxysome. Formation of 3-Hydroxy-Adipate, no gene assigned.
- H2O + Suberyl-CoA; octadioyl-CoA → CoA + H+ + Suberic acid in the peroxisome/glyoxysome. Thioesterification of suberyl coa for release into cytosol, encoded by ACOT8.
- Suberic acid [peroxisome/glyoxysome] ⇌ Suberic acid [cytosol]. Transport of suberic acid into cytosol (diffusion), no gene assigned.
- ATP + CoA + Suberic acid → AMP + Diphosphate + Suberyl-CoA; octadioyl-CoA in the cytosol. Activation of suberic acid for formation of suberyl carnitine, no gene assigned.
- H2O + O2 + Suberyl-CoA; octadioyl-CoA → 3-Hydoxy-Suberyl Coenzyme A + Hydrogen peroxide in the peroxisome/glyoxysome. Formation of 3-Hydoxy-Suberyl Coa, encoded by (ACOX1 and ECH1) or (ACOX1 and EHHADH) or (ACOX1 and ECH1) or (ACOX1 and EHHADH).
- 3-Hydoxy-Suberyl Coenzyme A + H2O → 3-Hydoxy-Suberic Acid + CoA + H+ in the peroxisome/glyoxysome. Formation of 3-Hydoxy-Suberic Acid, no gene assigned.
- H2O + Sebacoyl Coenzyme A → CoA + H+ + Sebacicacid in the peroxisome/glyoxysome. Thioesterification of sebacoylcoa for release into cytosol, encoded by ACOT8.
- Sebacicacid [peroxisome/glyoxysome] ⇌ Sebacicacid [cytosol]. Transport of sebacic acid into cytosol (diffusion), no gene assigned.
- ATP + CoA + Sebacicacid → AMP + Diphosphate + Sebacoyl Coenzyme A in the cytosol. Activation of sebacic acidd, no gene assigned.
- Dodecanedioyl Coenzyme A + H2O → CoA + Dodecanedioic Acid + H+ in the peroxisome/glyoxysome. Thioesterification of Dodecanedioyl Coenzyme A for Release into Cytosol, encoded by ACOT8.
- Dodecanedioic Acid [peroxisome/glyoxysome] ⇌ Dodecanedioic Acid [cytosol]. Transport of Dodecanedioic Acid by Diffusion, no gene assigned.
- ATP + CoA + Dodecanedioic Acid → AMP + Dodecanedioyl Coenzyme A + Diphosphate in the cytosol. Activation of Dodecanedioic Acid, no gene assigned.
- Hexadecanedioyl Coenzyme A [endoplasmic reticulum] ⇌ Hexadecanedioyl Coenzyme A [cytosol]. Transport of Hexadecanedioyl Coa, encoded by DBI.
- Isovaleryl-CoA [mitochondria] → Isovaleryl-CoA [cytosol]. Transport of Isovaleryl-CoA from mitochondria into cytosol, encoded by DBI.
- ATP [cytosol] + CoA [cytosol] + Vaccenic acid [extracellular space] → AMP [cytosol] + 11-Octadecenoyl Coenzyme A [cytosol] + Diphosphate [cytosol]. Uptake of Vaccenic Acid, encoded by SLC27A1 or SLC27A2 or SLC27A3 or SLC27A4 or SLC27A5 or SLC27A6.
- H2O + Tetradecenoyl Coenzyme A (N-C14:1) → CoA + H+ + Tetradecenoate (n-C14:1) in the cytosol. Hydrolysis of Fatty Acyl Coenzyme A (14:1), encoded by ACOT1.
- Cis-Myrist-7-Enoyl Coenzyme A + H2O → 7Z-Tetradecenoic Acid + CoA + H+ in the cytosol. Palmitoyl Coenzyme A Hydrolase, encoded by ACOT7 or ACOT2 or BAAT or ACOT4 or ACOT1 or ACOT6 or LOC344967.
- 5Z-Tetradecenoyl Coenzyme A + H2O → 5Z-Tetradecenoic Acid + CoA + H+ in the cytosol. Palmitoyl Coenzyme A Hydrolase, encoded by ACOT7 or ACOT2 or BAAT or ACOT4 or ACOT1 or ACOT6 or LOC344967.
- 9Z-Heptadecenoyl Coenzyme A + H2O → 9Z-Heptadecenoic Acid + CoA + H+ in the cytosol. Palmitoyl Coenzyme A Hydrolase, encoded by ACOT7 or ACOT2 or BAAT or ACOT4 or ACOT1 or ACOT6 or LOC344967.
- 13Z-Octadecenoyl Coenzyme A + H2O → 13Z-Octadecenoic Acid + CoA + H+ in the cytosol. Palmitoyl Coenzyme A Hydrolase, encoded by ACOT7 or ACOT2 or BAAT or ACOT4 or ACOT1 or ACOT6 or LOC344967.
- 8Z,11Z-Eicosadienoyl Coenzyme A + H2O → 8Z,11Z-Eicosadienoic Acid + CoA + H+ in the cytosol. Palmitoyl Coenzyme A Hydrolase, encoded by ACOT7 or ACOT2 or BAAT or ACOT4 or ACOT1 or ACOT6 or LOC344967.
- H2O + Vaccenyl coenzyme A → CoA + H+ + Vaccenic acid in the cytosol. Palmitoyl Coenzyme A Hydrolase, encoded by ACOT7 or ACOT2 or BAAT or ACOT4 or ACOT1 or ACOT6 or LOC344967.
- ATP + CoA + Vaccenic acid → AMP + 11-Octadecenoyl Coenzyme A + Diphosphate in the cytosol. Fatty-Acid- Coenzyme A Ligase, encoded by ACSL1.
- 5Z,8Z,11Z-Eicosatrienoyl Coenzyme A + H2O → 5Z,8Z,11Z-Eicosatrienoic Acid + CoA in the cytosol. Palmitoyl Coenzyme A Hydrolase, encoded by ACOT7 or ACOT2 or BAAT or ACOT4 or ACOT1 or ACOT6 or LOC344967.
- 11Z-Docosenoyl Coenzyme A + H2O → 11Z-Docosenoic Acid + CoA + H+ in the cytosol. Palmitoyl Coenzyme A Hydrolase, encoded by ACOT7 or ACOT2 or BAAT or ACOT4 or ACOT1 or ACOT6 or LOC344967.
- 9E-Octadecenoic Acid + H2O → CoA + Elaidic acid + H+ in the cytosol. Palmitoyl Coenzyme A Hydrolase, encoded by ACOT7 or ACOT2 or BAAT or ACOT4 or ACOT1 or ACOT6 or LOC344967.
- ATP + CoA + Elaidic acid → AMP + Trans-Octadec-2-enoyl-CoA + Diphosphate in the cytosol. Fatty-acid--CoA ligase, encoded by ACSL1.
- 7Z-Octadecenoyl Coenzyme A + H2O → 7Z-Octadecenoic Acid + CoA + H+ in the cytosol. Palmitoyl Coenzyme A Hydrolase, encoded by ACOT7 or ACOT2 or BAAT or ACOT4 or ACOT1 or ACOT6 or LOC344967.
- 17Z-Hexacosenoyl Coenzyme A + H2O → 17Z-Hexacosenoic Acid + CoA + H+ in the cytosol. Palmitoyl Coenzyme A Hydrolase, encoded by ACOT7 or ACOT2 or BAAT or ACOT4 or ACOT1 or ACOT6 or LOC344967.
- 13Z,16Z-Docosadienoyl Coenzyme A + H2O → 13Z,16Z-Docosadienoic Acid + CoA + H+ in the cytosol. Palmitoyl Coenzyme A Hydrolase, encoded by ACOT7 or ACOT2 or BAAT or ACOT4 or ACOT1 or ACOT6 or LOC344967.
- 13Z,16Z,19Z-Docosatrienoyl Coenzyme A + H2O → 13Z,16Z,19Z-Docosatrienoic Acid + CoA + H+ in the cytosol. Palmitoyl Coenzyme A Hydrolase, encoded by ACOT7 or ACOT2 or BAAT or ACOT4 or ACOT1 or ACOT6 or LOC344967.
- 11 CoA + 11 H2O + 11 NAD+ + 6 O2 + Tetracosapentaenoyl coenzyme A, n-3 → 12 Acetyl-CoA + 6 Hydrogen peroxide + 11 H+ + 11 NADH in the peroxisome/glyoxysome. HMR 3054, no gene assigned.
- 11 CoA + 11 H2O + 11 NAD+ + 11 O2 + Tetracosatetraenoyl coenzyme A → 12 Acetyl-CoA + 11 Hydrogen peroxide + 3 H+ + 11 NADH in the peroxisome/glyoxysome. HMR 3055, no gene assigned.
- Hexacosanoyl CoA n C260CoA + O2 → (2E)-Hexacosenoyl Coenzyme A + Hydrogen peroxide in the peroxisome/glyoxysome. Acyl Coenzyme A Oxidase, encoded by ACOX3 or ACOX1.
- (2E)-Hexacosenoyl Coenzyme A + H2O → 3-Hydroxyhexacosanoyl Coenzyme A in the peroxisome/glyoxysome. Enoyl Coenzyme A Hydratase, encoded by EHHADH.
- 3-Hydroxyhexacosanoyl Coenzyme A + NAD+ → 3 Oxohexacosyl CoA + H+ + NADH in the peroxisome/glyoxysome. 3-Hydroxyacyl Coenzyme A Dehydrogenase, encoded by EHHADH or HSD17B4.
- 3 Oxohexacosyl CoA + CoA → Acetyl-CoA + Tetracosanoyl CoA n C240CoA in the peroxisome/glyoxysome. Acetyl CoA acyltransferase  tetracosanoyl CoA   peroxisomal, encoded by ACAA1.
- Heneicosanoyl Coenzyme A + FAD → (2E)-Heneicosenoyl Coenzyme A + FADH2 in the mitochondria. Medium-Chain Acyl Coenzyme A Dehydrogenase, encoded by ACADVL or ACADL or ACADM or ACAD9.
- (2E)-Heneicosenoyl Coenzyme A + H2O → 3-Hydroxyheneicosanoyl Coenzyme A in the mitochondria. Enoyl Coenzyme A Hydratase, encoded by HADHA or ECHS1.
- 3-Hydroxyheneicosanoyl Coenzyme A + NAD+ → 3-Oxoheneicosanoyl Coenzyme A + H+ + NADH in the mitochondria. 3-Hydroxyacyl Coenzyme A Dehydrogenase, encoded by HSD17B10 or HADHA or HADH.
- 3-Oxoheneicosanoyl Coenzyme A + CoA → Nonadecanoyl Coenzyme A + Acetyl-CoA in the mitochondria. Acetyl Coenzyme A C-Acyltransferase, encoded by HADHA or HADHB or ACAA2.
- Nonadecanoyl Coenzyme A + FAD → (2E)-Nonadecenoyl Coenzyme A + FADH2 in the mitochondria. Medium-Chain Acyl Coenzyme A Dehydrogenase, encoded by ACADVL or ACADL or ACADM or ACAD9.
- (2E)-Nonadecenoyl Coenzyme A + H2O → 3-Hydroxynonadecanoyl Coenzyme A in the mitochondria. Enoyl Coenzyme A Hydratase, encoded by HADHA or ECHS1.
- 3-Hydroxynonadecanoyl Coenzyme A + NAD+ → 3-Oxononadecanoyl Coenzyme A + H+ + NADH in the mitochondria. 3-Hydroxyacyl Coenzyme A Dehydrogenase, encoded by HSD17B10 or HADHA or HADH.
- 3-Oxononadecanoyl Coenzyme A + CoA → Acetyl-CoA + Heptadecanoyl coa in the mitochondria. Acetyl Coenzyme A C-Acyltransferase, encoded by HADHA or HADHB or ACAA2.
- Cis-13-docosenoyl-CoA + FAD → Trans,cis-2,13-docosadienoyl-CoA + FADH2 in the mitochondria. Medium-Chain Acyl Coenzyme A Dehydrogenase, encoded by ACADVL or ACADL or ACADM or ACAD9.
- Trans,cis-2,13-docosadienoyl-CoA + H2O → 3(S)-hydroxy-13cis-docosenoyl-CoA in the mitochondria. Enoyl Coenzyme A Hydratase, encoded by HADHA or ECHS1.
- 3(S)-hydroxy-13cis-docosenoyl-CoA + NAD+ → 3-oxo-13cis-docosenoyl-CoA + H+ + NADH in the mitochondria. 3-Hydroxyacyl Coenzyme A Dehydrogenase, encoded by HSD17B10 or HADHA or HADH.
- 3-oxo-13cis-docosenoyl-CoA + CoA → 11-cis-eicosenoyl-CoA + Acetyl-CoA in the mitochondria. Acetyl Coenzyme A C-Acyltransferase, encoded by HADHA or HADHB or ACAA2.
- 11-cis-eicosenoyl-CoA + FAD → Trans,cis-2,11-eicosadienoyl-CoA + FADH2 in the mitochondria. Medium-Chain Acyl Coenzyme A Dehydrogenase, encoded by ACADVL or ACADL or ACADM or ACAD9.
- Trans,cis-2,11-eicosadienoyl-CoA + H2O → 3(S)-hydroxy-11-cis-eicosenoyl-CoA in the mitochondria. Enoyl Coenzyme A Hydratase, encoded by HADHA or ECHS1.
- 3(S)-hydroxy-11-cis-eicosenoyl-CoA + NAD+ → 3-oxo-11-cis-eicosenoyl-CoA + H+ + NADH in the mitochondria. 3-Hydroxyacyl Coenzyme A Dehydrogenase, encoded by HSD17B10 or HADHA or HADH.
- 3-oxo-11-cis-eicosenoyl-CoA + CoA → Acetyl-CoA + Octadecenoyl-CoA (n-C18:1CoA) in the mitochondria. Acetyl Coenzyme A C-Acyltransferase, encoded by HADHA or HADHB or ACAA2.
- 13Z-Eicosenoyl Coenzyme A + FAD → Trans,Cis-2,13-Eicosadienoyl Coenzyme A + FADH2 in the mitochondria. Medium-Chain Acyl Coenzyme A Dehydrogenase, encoded by ACADVL or ACADL or ACADM or ACAD9.
- Trans,Cis-2,13-Eicosadienoyl Coenzyme A + H2O → 3(S)-Hydroxy-13-Cis-Eicosenoyl Coenzyme A in the mitochondria. Enoyl Coenzyme A Hydratase, encoded by HADHA or ECHS1.
- 3(S)-Hydroxy-13-Cis-Eicosenoyl Coenzyme A + NAD+ → 3-Oxo-13-Cis-Eicosenoyl Coenzyme A + H+ + NADH in the mitochondria. 3-Hydroxyacyl Coenzyme A Dehydrogenase, encoded by HSD17B10 or HADHA or HADH.
- 3-Oxo-13-Cis-Eicosenoyl Coenzyme A + CoA → Acetyl-CoA + Vaccenyl coenzyme A in the mitochondria. Acetyl Coenzyme A C-Acyltransferase, encoded by HADHA or HADHB or ACAA2.
- FAD + Vaccenyl coenzyme A → Trans,Cis-Octadeca-2,11-Dienoyl Coenzyme A + FADH2 in the mitochondria. Medium-Chain Acyl Coenzyme A Dehydrogenase, encoded by ACADVL or ACADL or ACADM or ACAD9.
- Trans,Cis-Octadeca-2,11-Dienoyl Coenzyme A + H2O → (S)-3-Hydroxy-11-Cis-Octadecenoyl Coenzyme A in the mitochondria. Enoyl Coenzyme A Hydratase, encoded by HADHA or ECHS1.
- (S)-3-Hydroxy-11-Cis-Octadecenoyl Coenzyme A + NAD+ → 3-Oxo-11-Cis-Octadecenoyl Coenzyme A + H+ + NADH in the mitochondria. 3-Hydroxyacyl Coenzyme A Dehydrogenase, encoded by HSD17B10 or HADHA or HADH.
- 3-Oxo-11-Cis-Octadecenoyl Coenzyme A + CoA → Acetyl-CoA + Hexadecenoyl-CoA (n-C16:1CoA) in the mitochondria. Acetyl Coenzyme A C-Acyltransferase, encoded by HADHA or HADHB or ACAA2.
- 7Z-Octadecenoyl Coenzyme A + 8 CoA + 7 FAD + 8 H2O + 8 NAD+ → 9 Acetyl-CoA + 7 FADH2 + 8 H+ + 8 NADH in the mitochondria. Enoyl Coenzyme A Hydratase, encoded by ACAA1 or HSD17B10 or ACADVL or HADHA or ACADL or ACADM or ECHS1 or HADHB or HADH or ACAA2 or ACAD9.
- 8Z,11Z-Eicosadienoyl Coenzyme A + 9 CoA + 7 FAD + 9 H2O + 9 NAD+ → 10 Acetyl-CoA + 7 FADH2 + 9 H+ + 9 NADH in the mitochondria. Enoyl Coenzyme A Hydratase, encoded by ACAA1 or HSD17B10 or ACADVL or HADHA or ACADL or ACADM or ECHS1 or HADHB or HADH or ACAA2 or ACAD9.
- 5Z,8Z,11Z-Eicosatrienoyl Coenzyme A + 9 CoA + 6 FAD + 9 H2O + 9 NAD+ → 10 Acetyl-CoA + 6 FADH2 + 9 H+ + 9 NADH in the mitochondria. Enoyl Coenzyme A Hydratase, encoded by ACAA1 or HSD17B10 or ACADVL or HADHA or ACADL or ACADM or ECHS1 or HADHB or HADH or ACAA2 or ACAD9.
- 11Z-Docosenoyl Coenzyme A + 10 CoA + 9 FAD + 10 H2O + 10 NAD+ → 11 Acetyl-CoA + 9 FADH2 + 10 H+ + 10 NADH in the mitochondria. Enoyl Coenzyme A Hydratase, encoded by ACAA1 or HSD17B10 or ACADVL or HADHA or ACADL or ACADM or ECHS1 or HADHB or HADH or ACAA2 or ACAD9.
- Cis,cis,cis-10,13,16-docosatrienoyl-CoA + 10 CoA + 7 FAD + 10 H2O + 10 NAD+ → 11 Acetyl-CoA + 7 FADH2 + 10 H+ + 10 NADH in the mitochondria. Enoyl Coenzyme A Hydratase, encoded by ACAA1 or HSD17B10 or ACADVL or HADHA or ACADL or ACADM or ECHS1 or HADHB or HADH or ACAA2 or ACAD9.
- 11Z,14Z,17Z-Eicosatrienoyl Coenzyme A + 9 CoA + 6 FAD + 9 H2O + 9 NAD+ → 10 Acetyl-CoA + 6 FADH2 + 9 H+ + 9 NADH in the mitochondria. Enoyl Coenzyme A Hydratase, encoded by ACAA1 or HSD17B10 or ACADVL or HADHA or ACADL or ACADM or ECHS1 or HADHB or HADH or ACAA2 or ACAD9.
- 13Z,16Z,19Z-Docosatrienoyl Coenzyme A + 10 CoA + 7 FAD + 10 H2O + 10 NAD+ → 11 Acetyl-CoA + 7 FADH2 + 10 H+ + 10 NADH in the mitochondria. Enoyl Coenzyme A Hydratase, encoded by ACAA1 or HSD17B10 or ACADVL or HADHA or ACADL or ACADM or ECHS1 or HADHB or HADH or ACAA2 or ACAD9.
- All-cis-10,13,16,19-docosatetraenoyl-CoA + 10 CoA + 6 FAD + 10 H2O + 10 NAD+ → 11 Acetyl-CoA + 6 FADH2 + 10 H+ + 10 NADH in the mitochondria. Enoyl Coenzyme A Hydratase, encoded by ACAA1 or HSD17B10 or ACADVL or HADHA or ACADL or ACADM or ECHS1 or HADHB or HADH or ACAA2 or ACAD9.
- 9E-Tetradecenoyl Coenzyme A + 6 CoA + 5 FAD + 6 H2O + 6 NAD+ → 7 Acetyl-CoA + 5 FADH2 + 6 H+ + 6 NADH in the mitochondria. Enoyl Coenzyme A Hydratase, encoded by ACAA1 or HSD17B10 or ACADVL or HADHA or ACADL or ACADM or ECHS1 or HADHB or HADH or ACAA2 or ACAD9.
- 9E-Octadecenoic Acid + 8 CoA + 7 FAD + 8 H2O + 8 NAD+ → 9 Acetyl-CoA + 7 FADH2 + 8 H+ + 8 NADH in the mitochondria. Enoyl Coenzyme A Hydratase, encoded by ACAA1 or HSD17B10 or ACADVL or HADHA or ACADL or ACADM or ECHS1 or HADHB or HADH or ACAA2 or ACAD9.
- H2O + NAD+ + Pristanal c → 2 H+ + NADH + Pristanic acid in the cytosol. Aldehyde dehydrogenase (pristanal, NAD), encoded by ALDH3A2.
- ATP + CoA + Pristanic acid → AMP + Diphosphate + Pristanoyl-CoA; 2,6,10,14-tetramethylpentadecanoyl-CoA in the cytosol. Fatty-acid--CoA ligase, encoded by SLC27A2.
- Acetyl-CoA + L-Carnitine ⇌ O Acetylcarnitine + CoA in the endoplasmic reticulum. Carnitine O-acetyltransferase, endolasmic reticulum (EC 2.3.1.7), encoded by CRAT.
- 2,6 dimethylheptanoyl carnitine [cytosol] ⇌ 2,6 dimethylheptanoyl carnitine [mitochondria]. 2,6 dimethylheptanoyl crn transport, no gene assigned.
- ATP + CoA + Octadecanoate (n-C18:0) → AMP + Diphosphate + Stearoyl-CoA (n-C18:0CoA) in the cytosol. Fatty acid  CoA ligase  octadecanoate (EC 6.2.1.3), encoded by ACSL3 or ACSL5 or ACSL3 or ACSL1.
- Arachidic acid + ATP + CoA → AMP + Arachidyl coenzyme A + Diphosphate in the cytosol. Fatty-acid--CoA ligase, encoded by ACSL1.
- ATP + CoA + Phytanic acid → AMP + Phytanoyl-CoA(4-) + Diphosphate in the cytosol. Fatty-acid--CoA ligase (EC 6.2.1.24), encoded by SLC27A2.
- 25(S)-Trihydroxycoprostanoyl Coenzyme A ⇌ 3alpha,7alpha,12alpha-Trihydroxy-5beta-cholestanoyl-CoA in the mitochondria. Alpha-Methylacyl Coenzyme A Racemase, encoded by AMACR.
- 25(S)-Trihydroxycoprostanoyl Coenzyme A ⇌ 3alpha,7alpha,12alpha-Trihydroxy-5beta-cholestanoyl-CoA in the peroxisome/glyoxysome. Alpha-Methylacyl Coenzyme A Racemase, encoded by AMACR.
- 2(S),6-Dimethyl-Heptanoyl Coenzyme A + FAD ⇌ 2,6-Dimethyl-Trans-2-Heptenoyl Coenzyme A + FADH2 in the mitochondria. RE3185M, encoded by ACADM or ACADL or ACADSB.
- 2,6-Dimethyl-Trans-2-Heptenoyl Coenzyme A + H2O ⇌ 3(S)-Hydroxy-2(S),6-Dimethyl-Heptanoyl Coenzyme A in the mitochondria. Enoyl Coenzyme A Hydratase, encoded by ECHS1 or HADHA or EHHADH or HADHB.
- 3(S)-Hydroxy-2(S),6-Dimethyl-Heptanoyl Coenzyme A + NAD+ ⇌ 3-Oxo-(2S)-Methylisocapryloyl Coenzyme A + H+ + NADH in the mitochondria. 3-Hydroxyacyl Coenzyme A Dehydrogenase, encoded by HADHA or HSD17B4 or EHHADH or HADH or HSD17B10 or HADHB.

Subsystem: Fatty acid oxidation